SBML model, repository sybila/biodivine-boolean-models: source (part 2 of 2)

Organism: Homo sapiens

- vasoconstriction_phenotype: level 1 if sa25 = 0 or sa27 = 0 or sa156 = 0 or sa50 = 0 or sa102 = 1; otherwise 0
   inputs: AGTR2_cell_active (inhibits), MAS1_cell_active (inhibits), LNPEP_cell_active (inhibits), MRGPRD_cell_active (inhibits), AGTR1_cell_active (activates)
   PMID 30404071, PMID 12829792, PMID 9493859, PMID 23446738, PMID 30404071
   AT2R is involved in vasodilatation and regulates pancreas development. PMID:30404071 Mas-deficient aortas lose their Ang-(1-7)-induced relaxation response. PMID:12829792 AngIV-binding at AT4 sites causes a vasodilatory effect probably via endothelial cell release of NO. Originally identified as endothelium-derived relaxing factor, NO is released by vascular endothelial cells and smooth muscle cells. NO release leads to an increase in cGMP production and vasodilation. PMID:9493859 As previously reported for angiotensin (1-7), alamandine produces endothelial-dependent vasorelaxation in aortic ri
- inflammatory response_phenotype: level 1 if sa50 = 0 or sa27 = 0 or sa156 = 0 or sa102 = 1; otherwise 0
   inputs: MRGPRD_cell_active (inhibits), MAS1_cell_active (inhibits), LNPEP_cell_active (inhibits), AGTR1_cell_active (activates)
   PMID 30918468, PMID 30918468, PMID 27038740, PMID 30404071
   The study evaluated the effects of angiotensin-(1-7) (Ang-(1-7)) and the novel renin-angiotensin system (RAS) peptide, alamandine, on resting (M0), proinflammatory M(LPS+IFN-gamma), and anti-inflammatory M(IL-4) macrophage phenotypes in vitro, as well as on specific immune cell populations and macrophage subsets into the pleural cavity of LPS-induced pleurisy in mice. The results showed that Ang-(1-7) and alamandine, through Mas and MrgD receptors, respectively, do not affect M0 macrophages but reduce the proinflammatory TNF-alpha, CCL2, and IL-1beta transcript expression levels in LPS+IFN-gam
- angiotensin III_simple_molecule: level 1 if sa23 = 1 and sa64 = 1; otherwise 0
   inputs: angiotensin II_simple_molecule_cell (activates), ENPEP_cell_active (activates)
   PMID 8876246
   Mice received Ang II intracerebroventricularly in the presence or absence of the aminopeptidase A (APA) inhibitor, EC33 (3-amino-4-thio-butyl sulfonate) or of the aminopeptidase N (APN) inhibitor, EC27 (2-amino-pentan-1,5-dithiol). Ang II and Ang III levels were evaluated from hypothalamus homogenates by HPLC. EC33 increased the half-life of Ang II 2.6-fold and completely blocked the formation of Ang III, whereas EC27 increased the half-life of Ang III 2.3-fold. These results demonstrate that APA and APN are involved in vivo in the metabolism of brain Ang II and Ang III, respectively. PMID:887
- angiotensin IV_simple_molecule: level 1 if sa62 = 1 and sa65 = 1; otherwise 0
   inputs: angiotensin III_simple_molecule (activates), ANPEP  (activates)
   PMID 8876246
   Mice received Ang II intracerebroventricularly in the presence or absence of the aminopeptidase A (APA) inhibitor, EC33 (3-amino-4-thio-butyl sulfonate) or of the aminopeptidase N (APN) inhibitor, EC27 (2-amino-pentan-1,5-dithiol). Ang II and Ang III levels were evaluated from hypothalamus homogenates by HPLC. EC33 increased the half-life of Ang II 2.6-fold and completely blocked the formation of Ang III, whereas EC27 increased the half-life of Ang III 2.3-fold. These results demonstrate that APA and APN are involved in vivo in the metabolism of brain Ang II and Ang III, respectively. PMID:887
- ENPEP_cell_active: level 1 if sa162 = 1 and sa161 = 0 or sa162 = 1 and sa44 = 0; otherwise 0
   inputs: ENPEP_cell (activates), QGC001_drug (inhibits), sex, male_phenotype (inhibits)
   PMID 22710644, PMID 28174624
   We demonstrated here the antihypertensive effects of RB150, a prodrug of the specific and selective aminopeptidase A inhibitor, EC33, in spontaneously hypertensive rats, a model of human essential hypertension. PMID:22710644 Serum peptidases, such as angiotensin-converting enzyme (ACE), angiotensin-converting enzyme-2 (ACE2), neutral endopeptidase (NEP), aminopeptidase N (APN), and aminopeptidase A (APA), are important elements of the renin-angiotensin system (RAS). Dysregulation of these enzymes has been associated with hypertension and cardiovascular risk. In the present study, serum activit
- REN: level 1 if sa37 = 0; otherwise 0
   inputs: Calcitriol_simple_molecule (inhibits)
   PMID 12122115
   In wild-type mice, inhibition of 1,25-dihydroxyvitamin D(3) [1,25(OH)(2)D(3)] synthesis also led to an increase in renin expression, whereas 1,25(OH)(2)D(3) injection led to renin suppression. PMID:12122115
- ACE2, soluble: level 1 if (sa43 = 1 or sa102 = 1) and sa30 = 1; otherwise 0
   inputs: ACE2_cell (activates), ADAM17 (activates), AGTR1_cell_active (activates)
   PMID 24227843, PMID 32333398, PMID 28512108
   ACE2, in particular its catalytic ectodomain, can be shed from cells into the circulation as soluble ACE2, an action mediated by the metalloprotease ADAM17, an activator of Notch pathway. PMID:32333398 ADAM17, the ACE2 sheddase, requires arginine and lysine residues within ACE2 amino acids 652 to 659 for receptor cleavage and competes with TMPRSS2 for ACE2 processing. PMID:24227843 Angiotensin II type 1 receptors promote ADAM17-mediated ACE2 shedding in the brain of hypertensive patients, leading to a loss in compensatory activity during neurogenic hypertension. PMID:28512108
- MAS1_cell: level 1 if sa195 = 0; otherwise 0
   inputs: aldosterone_simple_molecule (inhibits)
   PMID 31165585
   The aim of the study was to investigate whether aldosterone stimulation can modulate the intracellular RAS of immortalized human MCs by evaluating ANG-converting enzyme (ACE)/ANG II/ANG II receptor type 1 (AT1) and ANG-converting enzyme 2 (ACE2)/ANG (1-7)/MAS receptor axes. Aldosterone treatment decreased the protein expression of MAS receptor, but did not alter the expression or the catalytic activity of ACE2 and ANG (1-7) levels. Spironolactone modulated the localization of ANG II and AT1 receptor and decreased ANG (1-7) and MAS receptor levels. PMID:31165585
- angiotensin II_simple_molecule_human host: level 1 if sa165 = 1; otherwise 0
   inputs: SARS-CoV-2 infection_phenotype (activates)
   PMID 32048163
   The Angiotensin II level in the plasma sample from 2019-nCoV infected patients was markedly elevated and linearly associated to viral load and lung injury. PMID:32048163
- angiotensin 1-7_simple_molecule_human host: level 1 if sa95 = 1 and sa73 = 1; otherwise 0
   inputs: angiotensin II_simple_molecule_human host (activates), ACE2, soluble (activates)
   PMID 28512108
   Soluble ACE2 is the main enzyme converting Ang II into Ang-(1–7) in human cerebrospinal fluid. PMID:28512108
- ACE2_cell_active: level 1 if sa30 = 1 and sa44 = 1 or (sa54 = 1 or sa202 = 1) and sa30 = 1; otherwise 0
   inputs: ACE2_cell (activates), sex, male_phenotype (activates), aging_phenotype (activates), hypertension_phenotype (activates)
   PMID 26171856, PMID 26010093, PMID 28174624, PMID 27965422
   Male rats showed higher cardiac ACE and ACE2 activity as well as hypertrophy compared to female rats. PMID:26171856 ACE and ACE2 activity were significantly higher in male compared to female spontaneously hypertensive rats. PMID:26010093 In women, significantly higher ACE2 serum activity was observed in older women compared to younger women. PMID:28174624 Serum ACE2 activity was the lowest in the healthy group and significantly increased in hypertensive patients, and further increased when hypertension was accompanied by heart failure with reduced ejection fraction, representing progression of
- ACE_cell_active: level 1 if sa28 = 1 and sa54 = 0 and sa44 = 0 or sa28 = 1 and sa195 = 1 or sa28 = 1 and sa202 = 1 or sa28 = 1 and sa66 = 0 or sa28 = 1 and sa192 = 1; otherwise 0
   inputs: ACE_cell (activates), aging_phenotype (inhibits), sex, male_phenotype (inhibits), aldosterone_simple_molecule (activates), hypertension_phenotype (activates), Lisinopril_drug (inhibits), ABO blood group system_phenotype (activates)
   PMID 28174624, PMID 31165585, PMID 18403595, PMID 2550696, PMID 24803075, PMID 32343152
   Significantly lower APA and ACE serum activity were observed in older men compared to older women. Significantly lower ACE serum activity was detected in older men compared to younger men. PMID:28174624 Renal cortical ACE activity was significantly higher in female than in male WKY rats. ACE2 activity did not differ significantly in male and female WKY rats in the renal cortex. PMID:23547034 The aim of the study was to investigate whether aldosterone stimulation can modulate the intracellular RAS of immortalized human MCs by evaluating ANG-converting enzyme (ACE)/ANG II/ANG II receptor type 1
- AGTR1_cell_active: level 1 if (sa23 = 1 or sa63 = 1 or sa51 = 1) and sa26 = 1 or sa26 = 1 and sa69 = 0 or sa26 = 1 and sa24 = 0 or sa23 = 1 and csa9 = 0; otherwise 0
   inputs: AGTR1_cell (activates), angiotensin II_simple_molecule_cell (activates), angiotensin IV_simple_molecule (activates), angiotensin A_simple_molecule (activates), Losartan_drug (inhibits), angiotensin 1-7_simple_molecule_cell (inhibits), MAS1:AGTR1_complex (inhibits)
   PMID 26497614, PMID 17630322, PMID 32333398, PMID 17138938, PMID 24530803, PMID 29928987
   Angiotensin II (ANGII) signaling, mediated via angiotensin II receptor type 1 (AGTR1) or type 2 (AGTR2), controls tissue remodeling in fibrosis, but the relevance of AGTR2 remains elusive. PMID:17630322 Chronic activation of the myocardial renin angiotensin system (RAS) elevates the local level of angiotensin II (Ang II) thereby inducing pathological cardiac hypertrophy, which contributes to heart failure. The authors report a novel paracrine mechanism between cardiac fibroblasts (CF)s and cardiomyocytes whereby Ang II induces pathological cardiac hypertrophy in rats. In cultured CFs, Ang II t
- angiotensin 1-4_simple_molecule: level 1 if sa121 = 1 and sa39 = 1; otherwise 0
   inputs: angiotensin 1-12_simple_molecule (activates), MME_cell (activates)
   PMID 22490446
   The metabolism of Ang-(1-12) in renal cortical membranes also revealed the formation of Ang I; however, the main products were Ang-(1-7) and Ang-(1-4) at 129 and 310 fmol/mg/min protein (n=4), respectively. Neprilysin inhibition abolished these products and substantially reduced the overall metabolism of Ang-(1-12). Incubation of Ang-(1-12) with either human or mouse neprilysin revealed identical products. PMID:22490446
- LNPEP_cell_active: level 1 if sa152 = 1 and sa63 = 1 or sa152 = 1 and sa160 = 1; otherwise 0
   inputs: LNPEP_cell (activates), angiotensin IV_simple_molecule (activates), angiotensin 3-7_simple_molecule (activates)
   PMID 11707427, PMID 30934934
   The authors identify the AT4 receptor, by protein purification and peptide sequencing, to be insulin-regulated aminopeptidase (IRAP). HEK 293T cells transfected with IRAP exhibit typical AT4 receptor binding characteristics. PMID:11707427 Ang-(3–7) is an angiotensin peptide that was shown to bind to AT4R, with lower affinity compared to Ang-IV, leading to important effects in the brain and kidney. PMID:30934934
- oxidative stress_phenotype: level 1 if sa27 = 0 or sa102 = 1; otherwise 0
   inputs: MAS1_cell_active (inhibits), AGTR1_cell_active (activates)
   PMID 20581171, PMID 30404071, PMID 25666589
   ANG2 interaction with AT1R leads to vasoconstriction, cell growth, inflammation, fibrosis and oxidative stress. PMID:30404071 Co-incubation with losartan, an AT1R antagonist and Ang II, fully reversed the Ang II-induced oxidative stress in CATH.a cells, as the enhancement in NADPH oxidase activity and ROS generation was markedly attenuated. PMID:25666589
- angiotensin 3-7_simple_molecule: level 1 if sa24 = 1 or sa23 = 1 or sa63 = 1; otherwise 0
   inputs: angiotensin 1-7_simple_molecule_cell (activates), angiotensin II_simple_molecule_cell (activates), angiotensin IV_simple_molecule (activates)
   PMID 30934934, PMID 30934934, PMID 30934934
   Ang-(3–7) is an angiotensin peptide that was shown to bind to AT4R, with lower affinity compared to Ang-IV, leading to important effects in the brain and kidney. Ang-(3–7) can be produced by cleavage of Ang-(1–7), Ang-II, or Ang-IV by aminopeptidases or carboxypeptidases. Administration of Ang (3–7) intracerebroventricularly (i. c. v.) significantly enhanced learning and behavioral activity in rats. Co-treatment withthe ARB, losartan, only affected learning ability, without altering the behavioral activity. This suggests that Ang (3–7) is an active peptide that exerts its effects through diffe
- viral replication cycle_phenotype: level 1 if csa5 = 1; otherwise 0
   inputs: ACE2-Spike complex_complex (activates)
   PMID 32275855
   Recently, ACE2 was reported as an entry receptor for SARS-CoV-2. In this study, we present the crystal structure of the C-terminal domain of SARS-CoV-2 (SARS-CoV-2-CTD) spike (S) protein in complex with human ACE2 (hACE2), which reveals a hACE2-binding mode similar overall to that observed for SARS-CoV. PMID:32275855
- fibrosis_phenotype: level 1 if sa27 = 0 or sa25 = 0 or sa102 = 1; otherwise 0
   inputs: MAS1_cell_active (inhibits), AGTR2_cell_active (inhibits), AGTR1_cell_active (activates)
   PMID 20581171, PMID 24463937, PMID 12754187
   MAS1 decreases fibroses in rats after angiotensin 1-7 treatment in bleomycin pre-treated rats. PMID:20581171 AGTR2 decreases fibrosis in rats after angiotensin 1-9 treatment. PMID:24463937 In vitro, ANG II was a potent inducer of procollagen production in human lung fibroblasts via activation of the type 1 receptor and, at least in part, via the autocrine action of TGF-beta. ACE inhibitors and receptor antagonists, already widely used clinically, should be assessed as potential new therapies for fibrotic lung disease. PMID:12754187
- thrombosis_phenotype: level 1 if sa27 = 0 or sa102 = 1; otherwise 0
   inputs: MAS1_cell_active (inhibits), AGTR1_cell_active (activates)
   PMID 18026570, PMID 23884911
   Ang-(1-7) inhibited thrombus formation in Mas+/+ mice. This effect was abolished in Mas-/-mice. PMID:18026570 ACE2 alternatively converts angiotensin (Ang) II into Ang-(1-7) and Ang I into Ang-(1-9). The study investigated the influence of Ang-(1-9) on stasis-induced venous thrombosis in the rat. The contribution of coagulation and fibrinolytic systems, angiotensin receptor type 1 (AT1) and MAS receptor in the mode of Ang-(1-9) action was also determined. Ang-(1-9) enhanced thrombosis development, decreased plasma concentration of tissue plasminogen activator and increased the level of its inh
- neurodegeneration_phenotype: level 1 if sa156 = 0; otherwise 0
   inputs: LNPEP_cell_active (inhibits)
   PMID 32127770
   Ang IV acts via angiotensin receptor type 4 to mediate protective mechanisms in neurodegenerative diseases. PMID:32127770
- MME_cell_active: level 1 if sa39 = 1 and sa44 = 1; otherwise 0
   inputs: MME_cell (activates), sex, male_phenotype (activates)
   PMID 28174624
   In contrast, younger (younger than 55 years) men had significantly higher values of NEP (MME) serum activity than younger women. PMID:28174624
- aldosterone_simple_molecule: level 1 if sa102 = 1; otherwise 0
   inputs: AGTR1_cell_active (activates)
   PMID 1338730
   The role of the angiotensin I1 (AII) receptor subtypes on steroidogenesis was studied by examining the relationship between binding inhibition potency of the AI1 receptor subtype antagonists and their ability to inhibit aldosterone production in isolated adrenal glomerulosa cells. Incubation of the cells with AI1 resulted in the characteristic dose-dependent increase in aldosterone production. AT1 receptor antagonism inhibited the AII-induced aldosterone production, whereas AT2 receptor antagonism had no significant effect. The studies show that the actions of AI1 on intracellular signalling s
- cognition_phenotype: level 1 if sa102 = 0 or sa156 = 1; otherwise 0
   inputs: AGTR1_cell_active (inhibits), LNPEP_cell_active (activates)
   PMID 25124854, PMID 32127770, PMID 10234025, PMID 30934934
   Activation of AT1R by Ang II due to increased expression of ACE is known to play important role in vasoconstriction in the brain and impairs cognition. PMID:32127770 Genetic variants of AGTR1 (rs2638363, rs1492103, rs2675511) were independently associated with accelerated hippocampal volume loss over the four-year follow-up in the right but not left hemisphere in subjects aged 60 years or older. These AGTR1 risk alleles also predicted worse episodic memory performance but were not related to other cognitive measures. PMID:25124854 Application of an AT4 receptor agonist (Norleucinal) compensate
- pulmonary edema_phenotype: level 1 if sa102 = 1; otherwise 0
   inputs: AGTR1_cell_active (activates)
   PMID 16007097
   AGTR1 inhibition rescues Sars-CoV-1 mediated pulmonary edema in Sars-CoV 1 infected mice. PMID:16007097
- platelet aggregation_phenotype: level 1 if sa102 = 1; otherwise 0
   inputs: AGTR1_cell_active (activates)
   PMID 19834109
   Thrombin-induced platelet aggregation was dose-dependently inhibited in Agtr1(-/-) platelets compared with Agtr1(+/+) platelets, accompanied by the reduced expression and release of SDF-1alpha. PMID:19834109